RTN4RL2: pathway-derived functional interactions
Reactome functional interaction network. Organism: Homo sapiens.

- RTN4RL2 is acted on by [catalysis] GPLD1.